HEH2 (SGD:S000002866)
Organism: Saccharomyces cerevisiae S288C
Type: Gene Ontology causal activity model

Annotated activities:
- HEH2 has no recorded biological process [no data found: GO_REF:0000015]
- HEH2 has no recorded molecular function [no data found: GO_REF:0000015]
Other statements:
- HEH2 (located in nuclear envelope) [direct assay: PMID 16929305]
- HEH2 (located in nuclear periphery) [high throughput direct assay: PMID 26928762]